Benzo(a)pyrene (part 6 of 18)
Mus musculus, Comparative Toxicogenomics Database, MeSH D001564

- AHR protein affects the reaction [Benzo(a)pyrene affects the expression of PHLPP mRNA] (PMID 22228805)
- AHR protein affects the reaction [Benzo(a)pyrene affects the expression of PITPNM2 mRNA] (PMID 22228805)
- AHR protein affects the reaction [Benzo(a)pyrene affects the expression of PITPNM3 mRNA] (PMID 22228805)
- AHR protein affects the reaction [Benzo(a)pyrene affects the expression of PKP2 mRNA] (PMID 22228805)
- AHR protein affects the reaction [Benzo(a)pyrene affects the expression of PLAC8 mRNA] (PMID 22228805)
- AHR protein affects the reaction [Benzo(a)pyrene affects the expression of PLAUR mRNA] (PMID 22228805)
- AHR protein affects the reaction [Benzo(a)pyrene affects the expression of PLCD3 mRNA] (PMID 22228805)
- AHR protein affects the reaction [Benzo(a)pyrene affects the expression of PLCL2 mRNA] (PMID 22228805)
- AHR protein affects the reaction [Benzo(a)pyrene affects the expression of PLD2 mRNA] (PMID 22228805)
- AHR protein affects the reaction [Benzo(a)pyrene affects the expression of PLEKHA5 mRNA] (PMID 22228805)
- AHR protein affects the reaction [Benzo(a)pyrene affects the expression of PLLP mRNA] (PMID 22228805)
- AHR protein affects the reaction [Benzo(a)pyrene affects the expression of PLPP6 mRNA] (PMID 22228805)
- AHR protein affects the reaction [Benzo(a)pyrene affects the expression of POLE3 mRNA] (PMID 22228805)
- AHR protein affects the reaction [Benzo(a)pyrene affects the expression of POLR1E mRNA] (PMID 22228805)
- AHR protein affects the reaction [Benzo(a)pyrene affects the expression of POLR2H mRNA] (PMID 22228805)
- AHR protein affects the reaction [Benzo(a)pyrene affects the expression of POP4 mRNA] (PMID 22228805)
- AHR protein affects the reaction [Benzo(a)pyrene affects the expression of PPARGC1B mRNA] (PMID 22228805)
- AHR protein affects the reaction [Benzo(a)pyrene affects the expression of PPIE mRNA] (PMID 22228805)
- AHR protein affects the reaction [Benzo(a)pyrene affects the expression of PPM1A mRNA] (PMID 22228805)
- AHR protein affects the reaction [Benzo(a)pyrene affects the expression of PPM1D mRNA] (PMID 22228805)
- AHR protein affects the reaction [Benzo(a)pyrene affects the expression of PPM1M mRNA] (PMID 22228805)
- AHR protein affects the reaction [Benzo(a)pyrene affects the expression of PPNR mRNA] (PMID 22228805)
- AHR protein affects the reaction [Benzo(a)pyrene affects the expression of PPP1R10 mRNA] (PMID 22228805)
- AHR protein affects the reaction [Benzo(a)pyrene affects the expression of PPP1R16A mRNA] (PMID 22228805)
- AHR protein affects the reaction [Benzo(a)pyrene affects the expression of PPP1R21 mRNA] (PMID 22228805)
- AHR protein affects the reaction [Benzo(a)pyrene affects the expression of PPP1R3B mRNA] (PMID 22228805)
- AHR protein affects the reaction [Benzo(a)pyrene affects the expression of PPP1R3F mRNA] (PMID 22228805)
- AHR protein affects the reaction [Benzo(a)pyrene affects the expression of PPP2R5C mRNA] (PMID 22228805)
- AHR protein affects the reaction [Benzo(a)pyrene affects the expression of PRCP mRNA] (PMID 22228805)
- AHR protein affects the reaction [Benzo(a)pyrene affects the expression of PRIM2 mRNA] (PMID 22228805)
- AHR protein affects the reaction [Benzo(a)pyrene affects the expression of PRPF38A mRNA] (PMID 22228805)
- AHR protein affects the reaction [Benzo(a)pyrene affects the expression of PRPF40B mRNA] (PMID 22228805)
- AHR protein affects the reaction [Benzo(a)pyrene affects the expression of PRSS36 mRNA] (PMID 22228805)
- AHR protein affects the reaction [Benzo(a)pyrene affects the expression of PSG23 mRNA] (PMID 22228805)
- AHR protein affects the reaction [Benzo(a)pyrene affects the expression of PSMB10 mRNA] (PMID 22228805)
- AHR protein affects the reaction [Benzo(a)pyrene affects the expression of PSMB8 mRNA] (PMID 22228805)
- AHR protein affects the reaction [Benzo(a)pyrene affects the expression of PSMB9 mRNA] (PMID 22228805)
- AHR protein affects the reaction [Benzo(a)pyrene affects the expression of PTGES2 mRNA] (PMID 22228805)
- AHR protein affects the reaction [Benzo(a)pyrene affects the expression of PTPDC1 mRNA] (PMID 22228805)
- AHR protein affects the reaction [Benzo(a)pyrene affects the expression of PTPN18 mRNA] (PMID 22228805)
- AHR protein affects the reaction [Benzo(a)pyrene affects the expression of PTPRO mRNA] (PMID 22228805)
- AHR protein affects the reaction [Benzo(a)pyrene affects the expression of PYCARD mRNA] (PMID 22228805)
- AHR protein affects the reaction [Benzo(a)pyrene affects the expression of PYGO1 mRNA] (PMID 22228805)
- AHR protein affects the reaction [Benzo(a)pyrene affects the expression of RAB11FIP2 mRNA] (PMID 22228805)
- AHR protein affects the reaction [Benzo(a)pyrene affects the expression of RACK1 mRNA] (PMID 22228805)
- AHR protein affects the reaction [Benzo(a)pyrene affects the expression of RANBP1 mRNA] (PMID 22228805)
- AHR protein affects the reaction [Benzo(a)pyrene affects the expression of RANBP2 mRNA] (PMID 22228805)
- AHR protein affects the reaction [Benzo(a)pyrene affects the expression of RANBP3L mRNA] (PMID 22228805)
- AHR protein affects the reaction [Benzo(a)pyrene affects the expression of RARB mRNA] (PMID 22228805)
- AHR protein affects the reaction [Benzo(a)pyrene affects the expression of RASL2-9 mRNA] (PMID 22228805)
- AHR protein affects the reaction [Benzo(a)pyrene affects the expression of RASSF9 mRNA] (PMID 22228805)
- AHR protein affects the reaction [Benzo(a)pyrene affects the expression of RB1 mRNA] (PMID 22228805)
- AHR protein affects the reaction [Benzo(a)pyrene affects the expression of RBMY1A1 mRNA] (PMID 22228805)
- AHR protein affects the reaction [Benzo(a)pyrene affects the expression of RCBTB2 mRNA] (PMID 22228805)
- AHR protein affects the reaction [Benzo(a)pyrene affects the expression of RDH12 mRNA] (PMID 22228805)
- AHR protein affects the reaction [Benzo(a)pyrene affects the expression of RELN mRNA] (PMID 22228805)
- AHR protein affects the reaction [Benzo(a)pyrene affects the expression of REPIN1 mRNA] (PMID 22228805)
- AHR protein affects the reaction [Benzo(a)pyrene affects the expression of RETNLA mRNA] (PMID 22228805)
- AHR protein affects the reaction [Benzo(a)pyrene affects the expression of RGMA mRNA] (PMID 22228805)
- AHR protein affects the reaction [Benzo(a)pyrene affects the expression of RGS10 mRNA] (PMID 22228805)
- AHR protein affects the reaction [Benzo(a)pyrene affects the expression of RHOT2 mRNA] (PMID 22228805)
- AHR protein affects the reaction [Benzo(a)pyrene affects the expression of RIOK1 mRNA] (PMID 22228805)
- AHR protein affects the reaction [Benzo(a)pyrene affects the expression of RNASEH2C mRNA] (PMID 22228805)
- AHR protein affects the reaction [Benzo(a)pyrene affects the expression of RNF111 mRNA] (PMID 22228805)
- AHR protein affects the reaction [Benzo(a)pyrene affects the expression of RNF182 mRNA] (PMID 22228805)
- AHR protein affects the reaction [Benzo(a)pyrene affects the expression of RNF216 mRNA] (PMID 22228805)
- AHR protein affects the reaction [Benzo(a)pyrene affects the expression of RNF34 mRNA] (PMID 22228805)
- AHR protein affects the reaction [Benzo(a)pyrene affects the expression of RPAIN mRNA] (PMID 22228805)
- AHR protein affects the reaction [Benzo(a)pyrene affects the expression of RPL12 mRNA] (PMID 22228805)
- AHR protein affects the reaction [Benzo(a)pyrene affects the expression of RPL13A mRNA] (PMID 22228805)
- AHR protein affects the reaction [Benzo(a)pyrene affects the expression of RPL18 mRNA] (PMID 22228805)
- AHR protein affects the reaction [Benzo(a)pyrene affects the expression of RPL22L1 mRNA] (PMID 22228805)
- AHR protein affects the reaction [Benzo(a)pyrene affects the expression of RPL23 mRNA] (PMID 22228805)
- AHR protein affects the reaction [Benzo(a)pyrene affects the expression of RPL24 mRNA] (PMID 22228805)
- AHR protein affects the reaction [Benzo(a)pyrene affects the expression of RPL28 mRNA] (PMID 22228805)
- AHR protein affects the reaction [Benzo(a)pyrene affects the expression of RPL29 mRNA] (PMID 22228805)
- AHR protein affects the reaction [Benzo(a)pyrene affects the expression of RPL30 mRNA] (PMID 22228805)
- AHR protein affects the reaction [Benzo(a)pyrene affects the expression of RPL31 mRNA] (PMID 22228805)
- AHR protein affects the reaction [Benzo(a)pyrene affects the expression of RPL3 mRNA] (PMID 22228805)
- AHR protein affects the reaction [Benzo(a)pyrene affects the expression of RPL7L1 mRNA] (PMID 22228805)
- AHR protein affects the reaction [Benzo(a)pyrene affects the expression of RPLP0 mRNA] (PMID 22228805)
- AHR protein affects the reaction [Benzo(a)pyrene affects the expression of RPP21 mRNA] (PMID 22228805)
- AHR protein affects the reaction [Benzo(a)pyrene affects the expression of RPS10 mRNA] (PMID 22228805)
- AHR protein affects the reaction [Benzo(a)pyrene affects the expression of RPS13 mRNA] (PMID 22228805)
- AHR protein affects the reaction [Benzo(a)pyrene affects the expression of RPS15 mRNA] (PMID 22228805)
- AHR protein affects the reaction [Benzo(a)pyrene affects the expression of RPS26 mRNA] (PMID 22228805)
- AHR protein affects the reaction [Benzo(a)pyrene affects the expression of RPS27A mRNA] (PMID 22228805)
- AHR protein affects the reaction [Benzo(a)pyrene affects the expression of RPS2 mRNA] (PMID 22228805)
- AHR protein affects the reaction [Benzo(a)pyrene affects the expression of RPS3 mRNA] (PMID 22228805)
- AHR protein affects the reaction [Benzo(a)pyrene affects the expression of RPS4Y2 mRNA] (PMID 22228805)
- AHR protein affects the reaction [Benzo(a)pyrene affects the expression of RPS5 mRNA] (PMID 22228805)
- AHR protein affects the reaction [Benzo(a)pyrene affects the expression of RPS6KA2 mRNA] (PMID 22228805)
- AHR protein affects the reaction [Benzo(a)pyrene affects the expression of RPS9 mRNA] (PMID 22228805)
- AHR protein affects the reaction [Benzo(a)pyrene affects the expression of RTP1 mRNA] (PMID 22228805)
- AHR protein affects the reaction [Benzo(a)pyrene affects the expression of RUNDC1 mRNA] (PMID 22228805)
- AHR protein affects the reaction [Benzo(a)pyrene affects the expression of RUSC2 mRNA] (PMID 22228805)
- AHR protein affects the reaction [Benzo(a)pyrene affects the expression of RYR1 mRNA] (PMID 22228805)
- AHR protein affects the reaction [Benzo(a)pyrene affects the expression of SAMSN1 mRNA] (PMID 22228805)
- AHR protein affects the reaction [Benzo(a)pyrene affects the expression of SC5D mRNA] (PMID 22228805)
- AHR protein affects the reaction [Benzo(a)pyrene affects the expression of SCAF8 mRNA] (PMID 22228805)
- AHR protein affects the reaction [Benzo(a)pyrene affects the expression of SCGB3A1 mRNA] (PMID 22228805)
- AHR protein affects the reaction [Benzo(a)pyrene affects the expression of SCIN mRNA] (PMID 22228805)
- AHR protein affects the reaction [Benzo(a)pyrene affects the expression of SDHB mRNA] (PMID 22228805)
- AHR protein affects the reaction [Benzo(a)pyrene affects the expression of SDHC mRNA] (PMID 22228805)
- AHR protein affects the reaction [Benzo(a)pyrene affects the expression of SDHD mRNA] (PMID 22228805)
- AHR protein affects the reaction [Benzo(a)pyrene affects the expression of SEC14L4 mRNA] (PMID 22228805)
- AHR protein affects the reaction [Benzo(a)pyrene affects the expression of SERPINA3G mRNA] (PMID 22228805)
- AHR protein affects the reaction [Benzo(a)pyrene affects the expression of SERPINB1A mRNA] (PMID 22228805)
- AHR protein affects the reaction [Benzo(a)pyrene affects the expression of SERPINB6C mRNA] (PMID 22228805)
- AHR protein affects the reaction [Benzo(a)pyrene affects the expression of SFRP5 mRNA] (PMID 22228805)
- AHR protein affects the reaction [Benzo(a)pyrene affects the expression of SH3BGRL3 mRNA] (PMID 22228805)
- AHR protein affects the reaction [Benzo(a)pyrene affects the expression of SIK2 mRNA] (PMID 22228805)
- AHR protein affects the reaction [Benzo(a)pyrene affects the expression of SIRT5 mRNA] (PMID 22228805)
- AHR protein affects the reaction [Benzo(a)pyrene affects the expression of SIX5 mRNA] (PMID 22228805)
- AHR protein affects the reaction [Benzo(a)pyrene affects the expression of SLAMF8 mRNA] (PMID 22228805)
- AHR protein affects the reaction [Benzo(a)pyrene affects the expression of SLC10A7 mRNA] (PMID 22228805)
- AHR protein affects the reaction [Benzo(a)pyrene affects the expression of SLC24A3 mRNA] (PMID 22228805)
- AHR protein affects the reaction [Benzo(a)pyrene affects the expression of SLC25A35 mRNA] (PMID 22228805)
- AHR protein affects the reaction [Benzo(a)pyrene affects the expression of SLC25A36 mRNA] (PMID 22228805)
- AHR protein affects the reaction [Benzo(a)pyrene affects the expression of SLC26A6 mRNA] (PMID 22228805)
- AHR protein affects the reaction [Benzo(a)pyrene affects the expression of SLC30A5 mRNA] (PMID 22228805)
- AHR protein affects the reaction [Benzo(a)pyrene affects the expression of SLC30A7 mRNA] (PMID 22228805)
- AHR protein affects the reaction [Benzo(a)pyrene affects the expression of SLC35A4 mRNA] (PMID 22228805)
- AHR protein affects the reaction [Benzo(a)pyrene affects the expression of SLCO1A5 mRNA] (PMID 22228805)
- AHR protein affects the reaction [Benzo(a)pyrene affects the expression of SLFN2 mRNA] (PMID 22228805)
- AHR protein affects the reaction [Benzo(a)pyrene affects the expression of SLU7 mRNA] (PMID 22228805)
- AHR protein affects the reaction [Benzo(a)pyrene affects the expression of SMC1A mRNA] (PMID 22228805)
- AHR protein affects the reaction [Benzo(a)pyrene affects the expression of SMOX mRNA] (PMID 22228805)
- AHR protein affects the reaction [Benzo(a)pyrene affects the expression of SMPDL3B mRNA] (PMID 22228805)
- AHR protein affects the reaction [Benzo(a)pyrene affects the expression of SNRPD1 mRNA] (PMID 22228805)
- AHR protein affects the reaction [Benzo(a)pyrene affects the expression of SNRPD2 mRNA] (PMID 22228805)
- AHR protein affects the reaction [Benzo(a)pyrene affects the expression of SNX20 mRNA] (PMID 22228805)
- AHR protein affects the reaction [Benzo(a)pyrene affects the expression of SOCS6 mRNA] (PMID 22228805)
- AHR protein affects the reaction [Benzo(a)pyrene affects the expression of SORL1 mRNA] (PMID 22228805)
- AHR protein affects the reaction [Benzo(a)pyrene affects the expression of SOSTDC1 mRNA] (PMID 22228805)
- AHR protein affects the reaction [Benzo(a)pyrene affects the expression of SOX21 mRNA] (PMID 22228805)
- AHR protein affects the reaction [Benzo(a)pyrene affects the expression of SPRR1A mRNA] (PMID 22228805)
- AHR protein affects the reaction [Benzo(a)pyrene affects the expression of SRF mRNA] (PMID 22228805)
- AHR protein affects the reaction [Benzo(a)pyrene affects the expression of ST3GAL1 mRNA] (PMID 22228805)
- AHR protein affects the reaction [Benzo(a)pyrene affects the expression of STN1 mRNA] (PMID 22228805)
- AHR protein affects the reaction [Benzo(a)pyrene affects the expression of STYX mRNA] (PMID 22228805)
- AHR protein affects the reaction [Benzo(a)pyrene affects the expression of SUCLG1 mRNA] (PMID 22228805)
- AHR protein affects the reaction [Benzo(a)pyrene affects the expression of SUSD2 mRNA] (PMID 22228805)
- AHR protein affects the reaction [Benzo(a)pyrene affects the expression of SYT3 mRNA] (PMID 22228805)
- AHR protein affects the reaction [Benzo(a)pyrene affects the expression of TAF6L mRNA] (PMID 22228805)
- AHR protein affects the reaction [Benzo(a)pyrene affects the expression of TAMALIN mRNA] (PMID 22228805)
- AHR protein affects the reaction [Benzo(a)pyrene affects the expression of TARBP2 mRNA] (PMID 22228805)
- AHR protein affects the reaction [Benzo(a)pyrene affects the expression of TBC1D8 mRNA] (PMID 22228805)
- AHR protein affects the reaction [Benzo(a)pyrene affects the expression of TBRG1 mRNA] (PMID 22228805)
- AHR protein affects the reaction [Benzo(a)pyrene affects the expression of TBX2 mRNA] (PMID 22228805)
- AHR protein affects the reaction [Benzo(a)pyrene affects the expression of TBX6 mRNA] (PMID 22228805)
- AHR protein affects the reaction [Benzo(a)pyrene affects the expression of TCAIM mRNA] (PMID 22228805)
- AHR protein affects the reaction [Benzo(a)pyrene affects the expression of TCF7L2 mRNA] (PMID 22228805)
- AHR protein affects the reaction [Benzo(a)pyrene affects the expression of TCHP mRNA] (PMID 22228805)
- AHR protein affects the reaction [Benzo(a)pyrene affects the expression of TEAD4 mRNA] (PMID 22228805)
- AHR protein affects the reaction [Benzo(a)pyrene affects the expression of TESC mRNA] (PMID 22228805)
- AHR protein affects the reaction [Benzo(a)pyrene affects the expression of TEX10 mRNA] (PMID 22228805)
- AHR protein affects the reaction [Benzo(a)pyrene affects the expression of TEX2 mRNA] (PMID 22228805)
- AHR protein affects the reaction [Benzo(a)pyrene affects the expression of TG mRNA] (PMID 22228805)
- AHR protein affects the reaction [Benzo(a)pyrene affects the expression of THAP1 mRNA] (PMID 22228805)
- AHR protein affects the reaction [Benzo(a)pyrene affects the expression of THRA mRNA] (PMID 22228805)
- AHR protein affects the reaction [Benzo(a)pyrene affects the expression of THRSP mRNA] (PMID 22228805)
- AHR protein affects the reaction [Benzo(a)pyrene affects the expression of TIMD4 mRNA] (PMID 22228805)
- AHR protein affects the reaction [Benzo(a)pyrene affects the expression of TJP1 mRNA] (PMID 22228805)
- AHR protein affects the reaction [Benzo(a)pyrene affects the expression of TKT mRNA] (PMID 22228805)
- AHR protein affects the reaction [Benzo(a)pyrene affects the expression of TLCD1 mRNA] (PMID 22228805)
- AHR protein affects the reaction [Benzo(a)pyrene affects the expression of TLCD2 mRNA] (PMID 22228805)
- AHR protein affects the reaction [Benzo(a)pyrene affects the expression of TLE2 mRNA] (PMID 22228805)
- AHR protein affects the reaction [Benzo(a)pyrene affects the expression of TLR1 mRNA] (PMID 22228805)
- AHR protein affects the reaction [Benzo(a)pyrene affects the expression of TLR6 mRNA] (PMID 22228805)
- AHR protein affects the reaction [Benzo(a)pyrene affects the expression of TLR7 mRNA] (PMID 22228805)
- AHR protein affects the reaction [Benzo(a)pyrene affects the expression of TM2D3 mRNA] (PMID 22228805)
- AHR protein affects the reaction [Benzo(a)pyrene affects the expression of TMEM160 mRNA] (PMID 22228805)
- AHR protein affects the reaction [Benzo(a)pyrene affects the expression of TMEM176B mRNA] (PMID 22228805)
- AHR protein affects the reaction [Benzo(a)pyrene affects the expression of TMEM259 mRNA] (PMID 22228805)
- AHR protein affects the reaction [Benzo(a)pyrene affects the expression of TMEM50B mRNA] (PMID 22228805)
- AHR protein affects the reaction [Benzo(a)pyrene affects the expression of TMEM82 mRNA] (PMID 22228805)
- AHR protein affects the reaction [Benzo(a)pyrene affects the expression of TNFAIP8L2 mRNA] (PMID 22228805)
- AHR protein affects the reaction [Benzo(a)pyrene affects the expression of TPI1 mRNA] (PMID 22228805)
- AHR protein affects the reaction [Benzo(a)pyrene affects the expression of TPPP mRNA] (PMID 22228805)
- AHR protein affects the reaction [Benzo(a)pyrene affects the expression of TRAF3 mRNA] (PMID 22228805)
- AHR protein affects the reaction [Benzo(a)pyrene affects the expression of TRAK1 mRNA] (PMID 22228805)
- AHR protein affects the reaction [Benzo(a)pyrene affects the expression of TRAPPC5 mRNA] (PMID 22228805)
- AHR protein affects the reaction [Benzo(a)pyrene affects the expression of TRIM30A mRNA] (PMID 22228805)
- AHR protein affects the reaction [Benzo(a)pyrene affects the expression of TRP53INP2 mRNA] (PMID 22228805)
- AHR protein affects the reaction [Benzo(a)pyrene affects the expression of TSPAN12 mRNA] (PMID 22228805)
- AHR protein affects the reaction [Benzo(a)pyrene affects the expression of TSPAN33 mRNA] (PMID 22228805)
- AHR protein affects the reaction [Benzo(a)pyrene affects the expression of TTC5 mRNA] (PMID 22228805)
- AHR protein affects the reaction [Benzo(a)pyrene affects the expression of TTLL1 mRNA] (PMID 22228805)
- AHR protein affects the reaction [Benzo(a)pyrene affects the expression of TUBB2B mRNA] (PMID 22228805)
- AHR protein affects the reaction [Benzo(a)pyrene affects the expression of TXNRD2 mRNA] (PMID 22228805)
- AHR protein affects the reaction [Benzo(a)pyrene affects the expression of UBAC1 mRNA] (PMID 22228805)
- AHR protein affects the reaction [Benzo(a)pyrene affects the expression of UBD mRNA] (PMID 22228805)
- AHR protein affects the reaction [Benzo(a)pyrene affects the expression of UBE2J2 mRNA] (PMID 22228805)
- AHR protein affects the reaction [Benzo(a)pyrene affects the expression of UBE2O mRNA] (PMID 22228805)
- AHR protein affects the reaction [Benzo(a)pyrene affects the expression of UFSP2 mRNA] (PMID 22228805)
- AHR protein affects the reaction [Benzo(a)pyrene affects the expression of ULK1 mRNA] (PMID 22228805)
- AHR protein affects the reaction [Benzo(a)pyrene affects the expression of UPF1 mRNA] (PMID 22228805)
- AHR protein affects the reaction [Benzo(a)pyrene affects the expression of UQCRC2 mRNA] (PMID 22228805)
- AHR protein affects the reaction [Benzo(a)pyrene affects the expression of USP13 mRNA] (PMID 22228805)
- AHR protein affects the reaction [Benzo(a)pyrene affects the expression of USP6NL mRNA] (PMID 22228805)
- AHR protein affects the reaction [Benzo(a)pyrene affects the expression of VGLL4 mRNA] (PMID 22228805)
- AHR protein affects the reaction [Benzo(a)pyrene affects the expression of VMN1R229 mRNA] (PMID 22228805)
- AHR protein affects the reaction [Benzo(a)pyrene affects the expression of VMO1 mRNA] (PMID 22228805)
- AHR protein affects the reaction [Benzo(a)pyrene affects the expression of VPS16 mRNA] (PMID 22228805)
- AHR protein affects the reaction [Benzo(a)pyrene affects the expression of VPS37C mRNA] (PMID 22228805)
- AHR protein affects the reaction [Benzo(a)pyrene affects the expression of VSIG4 mRNA] (PMID 22228805)
- AHR protein affects the reaction [Benzo(a)pyrene affects the expression of WDR21 mRNA] (PMID 22228805)
- AHR protein affects the reaction [Benzo(a)pyrene affects the expression of WDR75 mRNA] (PMID 22228805)
- AHR protein affects the reaction [Benzo(a)pyrene affects the expression of WFDC6A mRNA] (PMID 22228805)
- AHR protein affects the reaction [Benzo(a)pyrene affects the expression of WRN mRNA] (PMID 22228805)
- AHR protein affects the reaction [Benzo(a)pyrene affects the expression of YBX3 mRNA] (PMID 22228805)
- AHR protein affects the reaction [Benzo(a)pyrene affects the expression of YIPF1 mRNA] (PMID 22228805)
- AHR protein affects the reaction [Benzo(a)pyrene affects the expression of YWHAG mRNA] (PMID 22228805)
- AHR protein affects the reaction [Benzo(a)pyrene affects the expression of ZBTB8OS mRNA] (PMID 22228805)
- AHR protein affects the reaction [Benzo(a)pyrene affects the expression of ZCCHC14 mRNA] (PMID 22228805)
- AHR protein affects the reaction [Benzo(a)pyrene affects the expression of ZCCHC3 mRNA] (PMID 22228805)
- AHR protein affects the reaction [Benzo(a)pyrene affects the expression of ZFHX2 mRNA] (PMID 22228805)
- AHR protein affects the reaction [Benzo(a)pyrene affects the expression of ZFP128 mRNA] (PMID 22228805)
- AHR protein affects the reaction [Benzo(a)pyrene affects the expression of ZFP277 mRNA] (PMID 22228805)
- AHR protein affects the reaction [Benzo(a)pyrene affects the expression of ZFP316 mRNA] (PMID 22228805)
- AHR protein affects the reaction [Benzo(a)pyrene affects the expression of ZFP523 mRNA] (PMID 22228805)
- AHR protein affects the reaction [Benzo(a)pyrene affects the expression of ZFP653 mRNA] (PMID 22228805)
- AHR protein affects the reaction [Benzo(a)pyrene affects the expression of ZHX2 mRNA] (PMID 22228805)
- AHR protein affects the reaction [Benzo(a)pyrene affects the expression of ZSWIM3 mRNA] (PMID 22228805)
- AHR protein affects the reaction [Benzo(a)pyrene inhibits the reaction [EGF protein binds to EGFR protein]] (PMID 6309801)
- AHR protein affects the reaction [Benzo(a)pyrene results in increased activity of CYP1B1 protein] (PMID 11577022)
- AHR protein affects the reaction [Benzo(a)pyrene results in increased activity of TYR protein] (PMID 34856342)
- AHR protein affects the reaction [Benzo(a)pyrene results in increased expression of CYP1A1 mRNA] (PMID 31830554)
- AHR protein affects the reaction [Benzo(a)pyrene results in increased expression of CYP1A2 mRNA] (PMID 31830554)
- AHR protein affects the reaction [Benzo(a)pyrene results in increased expression of FMO3 mRNA] (PMID 20570689)
- AHR protein affects the reaction [Benzo(a)pyrene results in increased expression of TYR mRNA] (PMID 34856342)
- AHR protein affects the susceptibility to Benzo(a)pyrene (PMID 19216581, 21252291, 22761424)
- AHR protein inhibits the reaction [Benzo(a)pyrene results in decreased expression of ALDH3B1 mRNA] (PMID 15034205)
- AHR protein inhibits the reaction [Benzo(a)pyrene results in decreased expression of ANAPC5 mRNA] (PMID 15034205)
- AHR protein inhibits the reaction [Benzo(a)pyrene results in decreased expression of ASS1 mRNA] (PMID 15034205)
- AHR protein inhibits the reaction [Benzo(a)pyrene results in decreased expression of BIRC5 mRNA] (PMID 15034205)
- AHR protein inhibits the reaction [Benzo(a)pyrene results in decreased expression of CASP3 mRNA] (PMID 15034205)
- AHR protein inhibits the reaction [Benzo(a)pyrene results in decreased expression of CAVIN1 mRNA] (PMID 15034205)
- AHR protein inhibits the reaction [Benzo(a)pyrene results in decreased expression of CDCA8 mRNA] (PMID 15034205)
- AHR protein inhibits the reaction [Benzo(a)pyrene results in decreased expression of CPOX mRNA] (PMID 15034205)
- AHR protein inhibits the reaction [Benzo(a)pyrene results in decreased expression of CYP1A2 mRNA] (PMID 15034205)
- AHR protein inhibits the reaction [Benzo(a)pyrene results in decreased expression of DMRT1 mRNA] (PMID 15034205)
- AHR protein inhibits the reaction [Benzo(a)pyrene results in decreased expression of DUSP3 mRNA] (PMID 15034205)
- AHR protein inhibits the reaction [Benzo(a)pyrene results in decreased expression of DVL2 mRNA] (PMID 15034205)
- AHR protein inhibits the reaction [Benzo(a)pyrene results in decreased expression of DYNLT2A1 mRNA] (PMID 15034205)
- AHR protein inhibits the reaction [Benzo(a)pyrene results in decreased expression of EI24 mRNA] (PMID 15034205)
- AHR protein inhibits the reaction [Benzo(a)pyrene results in decreased expression of EVC mRNA] (PMID 15034205)
- AHR protein inhibits the reaction [Benzo(a)pyrene results in decreased expression of FBXL20 mRNA] (PMID 15034205)
- AHR protein inhibits the reaction [Benzo(a)pyrene results in decreased expression of FBXO3 mRNA] (PMID 15034205)
- AHR protein inhibits the reaction [Benzo(a)pyrene results in decreased expression of FLII mRNA] (PMID 15034205)
- AHR protein inhibits the reaction [Benzo(a)pyrene results in decreased expression of FRRS1 mRNA] (PMID 15034205)
- AHR protein inhibits the reaction [Benzo(a)pyrene results in decreased expression of FZD2 mRNA] (PMID 15034205)
- AHR protein inhibits the reaction [Benzo(a)pyrene results in decreased expression of GRK6 mRNA] (PMID 15034205)
- AHR protein inhibits the reaction [Benzo(a)pyrene results in decreased expression of GRN mRNA] (PMID 15034205)
- AHR protein inhibits the reaction [Benzo(a)pyrene results in decreased expression of H2BC18 mRNA] (PMID 15034205)
- AHR protein inhibits the reaction [Benzo(a)pyrene results in decreased expression of IFT27 mRNA] (PMID 15034205)
- AHR protein inhibits the reaction [Benzo(a)pyrene results in decreased expression of IGFBP2 mRNA] (PMID 15034205)
- AHR protein inhibits the reaction [Benzo(a)pyrene results in decreased expression of ITGB1 mRNA] (PMID 15034205)
- AHR protein inhibits the reaction [Benzo(a)pyrene results in decreased expression of L1MD-TF17 mRNA] (PMID 15034205)
- AHR protein inhibits the reaction [Benzo(a)pyrene results in decreased expression of L1MD-TF18 mRNA] (PMID 15034205)
- AHR protein inhibits the reaction [Benzo(a)pyrene results in decreased expression of L1MD-TF30 mRNA] (PMID 15034205)
- AHR protein inhibits the reaction [Benzo(a)pyrene results in decreased expression of L1MD-TF5 mRNA] (PMID 15034205)
- AHR protein inhibits the reaction [Benzo(a)pyrene results in decreased expression of LIG1 mRNA] (PMID 15034205)
- AHR protein inhibits the reaction [Benzo(a)pyrene results in decreased expression of MAGED2 mRNA] (PMID 15034205)
- AHR protein inhibits the reaction [Benzo(a)pyrene results in decreased expression of MRE11A mRNA] (PMID 15034205)
- AHR protein inhibits the reaction [Benzo(a)pyrene results in decreased expression of NEUROG2 mRNA] (PMID 15034205)
- AHR protein inhibits the reaction [Benzo(a)pyrene results in decreased expression of OR5P57 mRNA] (PMID 15034205)
- AHR protein inhibits the reaction [Benzo(a)pyrene results in decreased expression of PAFAH1B1 mRNA] (PMID 15034205)
- AHR protein inhibits the reaction [Benzo(a)pyrene results in decreased expression of PIK3C2A mRNA] (PMID 15034205)
